RHEA:46248: palmitoyl-CoA 14-(E/Z)-desaturase

Enzyme classification: EC 1.14.19.32, palmitoyl-CoA 14-(E/Z)-desaturase
Equation: hexadecanoyl-CoA + 2 Fe(II)-[cytochrome b5] + O2 + 2 H(+) = (14Z)-hexadecenoyl-CoA + 2 Fe(III)-[cytochrome b5] + 2 H2O
Left side:
- hexadecanoyl-CoA [palmitoyl-CoA(4−)]: CHEBI:57379; formula C37H62N7O17P3S, charge -4; SMILES CCCCCCCCCCCCCCCC(=O)SCCNC(=O)CCNC(=O)[C@H](O)C(C)(C)COP(=O)([O-])OP(=O)([O-])OC[C@H]1O[C@@H](n2cnc3c(N)ncnc32)[C@H](O)[C@@H]1OP(=O)([O-])[O-]
- O2 [dioxygen]: CHEBI:15379; formula O2, charge 0; SMILES O=O
- 2 x Fe(II)-[cytochrome b5]: GENERIC:10438; reactive part Fe(2+) (CHEBI:29033)
- 2 x H(+) [hydron]: CHEBI:15378; formula H, charge 1; SMILES [H+]
Right side:
- (14Z)-hexadecenoyl-CoA [(14Z)-hexadecenoyl-CoA(4−)]: CHEBI:85926; formula C37H60N7O17P3S, charge -4; SMILES C/C=C\CCCCCCCCCCCCC(=O)SCCNC(=O)CCNC(=O)[C@H](O)C(C)(C)COP(=O)([O-])OP(=O)([O-])OC[C@H]1O[C@@H](n2cnc3c(N)ncnc32)[C@H](O)[C@@H]1OP(=O)([O-])[O-]
- 2 x Fe(III)-[cytochrome b5]: GENERIC:10439; reactive part Fe(3+) (CHEBI:29034)
- 2 x H2O [water]: CHEBI:15377; formula H2O, charge 0; SMILES O
Reaction SMILES (left to right): CCCCCCCCCCCCCCCC(=O)SCCNC(=O)CCNC(=O)[C@H](O)C(C)(C)COP(=O)([O-])OP(=O)([O-])OC[C@H]1O[C@@H](N2C=NC3=C2N=CN=C3N)[C@H](O)[C@@H]1OP(=O)([O-])[O-].[Fe+2].[Fe+2].O=O.[H+].[H+]>>C/C=C\CCCCCCCCCCCCC(=O)SCCNC(=O)CCNC(=O)[C@H](O)C(C)(C)COP(=O)([O-])OP(=O)([O-])OC[C@H]1O[C@@H](N2C=NC3=C2N=CN=C3N)[C@H](O)[C@@H]1OP(=O)([O-])[O-].[Fe+3].[Fe+3].[H]O[H].[H]O[H]
Status: approved, chemically balanced.
Cross-references: KEGG R11012; MetaCyc RXN-16231

Literature: PMID:12237399, PMID:17360547, PMID:18992816
